Selenium (part 1 of 5)
Gallus gallus, Comparative Toxicogenomics Database, MeSH D012643

Selenium deficiency results in increased expression of protein:
- ABCA8, ACACA, ALDH1A1, CRAT, CYP1A2, DMGDH, EPHX1L, FMO3, GAPDH, HSD11B1B, LAP3, NNT, PAH, TKTL1, TPI1, VWA8 (PMID 33348051)
- ATF6, DDIT3, EIF2AK3, ERN1, HSPA5, MLKL, NOS2, RIPK1, XBP1 (PMID 35461921)
- ADAM17, HSP90AA1, HSPD1, IL1B, IL6, PTGS2, RIPK3 (PMID 37422542)
- ATF4, CASP1, EIF2S1, GSDMD, IL18, NLRP3, TFRC (PMID 39095152)
- APAF1, BAX, CYCS, DNM1L (PMID 37012668)
- CASP3, CASP9 (PMID 35616291)

Selenium deficiency results in decreased expression of mRNA:
- DIO1, DIO3, GPX2, GPX3, GPX4, MSRB1, MTOR, PRXL2A, SELENOF, SELENOH, SELENOK, SELENOM, SELENON, SELENOO, SELENOP1, SELENOP2, SELENOS, SELENOT, SELENOW, SEPHS3, SQSTM1, TXN, TXNRD1 (PMID 35830335)
- DIO2, GPX1, HSPB1, SELENOI, TXNRD2, TXNRD3 (PMID 34116104)
- AKT1, BCL2, PIK3CA (PMID 35616291)
- MFN1, MFN2, OPA1 (PMID 37012668)
- FTH1, HMOX1 (PMID 39095152)
- CASP8 (PMID 37422542)

Selenium deficiency results in increased expression of mRNA:
- ATF6, CYLD, DDIT3, EIF2A, EIF2AK3, ERN1, FADD, HSPA5, MLKL, NOS2, RIPK1, RIPK3, XBP1 (PMID 35461921)
- ASIC1, ATF4, CASP1, EIF2S1, IL18, IL1B, NLRP3, TFRC (PMID 39095152)
- APAF1, BAX, CYCS, DNM1L, MIR215 (PMID 37012668)
- ACSL4, SELENOM, SPS2, TF (PMID 34116104)
- HSP90AA1, HSPD1, IL6, PTGS2 (PMID 37422542)
- CASP3, CASP9 (PMID 35616291)
- MAP1LC3B (PMID 35830335)

Selenium deficiency results in decreased expression of protein:
- APOA4, CYP2AC1, GPX4, PODXL (PMID 33348051)
- MFN1, MFN2, OPA1 (PMID 37012668)
- CASP8, NOS3 (PMID 37422542)
- FTH1, HMOX1 (PMID 39095152)
- BCL2 (PMID 35616291)
- SQSTM1 (PMID 35830335)

Selenium deficiency results in increased expression of:
- MIR148B, MIR1747, MIR6612, MIR6641, MIR7442, MIR7467 (PMID 37422542)

Selenium deficiency results in decreased activity of protein:
- CAT, GPX1 (PMID 35616291)
- NOS3 (PMID 37012668)

Selenium deficiency results in decreased phosphorylation of protein:
- AKT1, PIK3CA (PMID 35616291)

Selenium deficiency results in decreased expression of:
- MIR26A1 (PMID 37422542)

Selenium deficiency results in increased activity of protein:
- NOS2 (PMID 35461921)

Selenium deficiency affects the expression of mRNA:
- RIPK1 (PMID 35616291)

Interactions in context:
- [Aflatoxin B1 co-treated with Selenium deficiency] results in decreased expression of AARS1 protein (PMID 33348051)
- [Aflatoxin B1 co-treated with Selenium deficiency] results in increased expression of AARS2 protein (PMID 33348051)
- [Aflatoxin B1 co-treated with Selenium deficiency] results in increased expression of ABCB11 protein (PMID 33348051)
- [Aflatoxin B1 co-treated with Selenium deficiency] results in increased expression of ABCC2 protein (PMID 33348051)
- [Aflatoxin B1 co-treated with Selenium deficiency] results in increased expression of ACAA1 protein (PMID 33348051)
- [Aflatoxin B1 co-treated with Selenium deficiency] results in decreased expression of ACAA2 protein (PMID 33348051)
- [Aflatoxin B1 co-treated with Selenium deficiency] results in increased expression of ACACA protein (PMID 33348051)
- [Aflatoxin B1 co-treated with Selenium deficiency] results in decreased expression of ACADL protein (PMID 33348051)
- [Aflatoxin B1 co-treated with Selenium deficiency] results in decreased expression of ACADSB protein (PMID 33348051)
- [Aflatoxin B1 co-treated with Selenium deficiency] results in decreased expression of ACAT1 protein (PMID 33348051)
- [Aflatoxin B1 co-treated with Selenium deficiency] results in decreased expression of ACSF2 protein (PMID 33348051)
- [Aflatoxin B1 co-treated with Selenium deficiency] results in decreased expression of ACSL1 protein (PMID 33348051)
- [Selenium deficiency co-treated with Aflatoxin B1] results in increased expression of ACSL4 mRNA (PMID 34116104)
- [Aflatoxin B1 co-treated with Selenium deficiency] results in increased expression of ACSM5 protein (PMID 33348051)
- [Aflatoxin B1 co-treated with Selenium deficiency] results in decreased expression of ACSS3 protein (PMID 33348051)
- [Aflatoxin B1 co-treated with Selenium deficiency] results in increased expression of ACTR2 protein (PMID 33348051)
- bisphenol A promotes the reaction [Selenium deficiency results in increased expression of ADAM17 protein] (PMID 37422542)
- [Aflatoxin B1 co-treated with Selenium deficiency] results in decreased expression of ADK protein (PMID 33348051)
- [Aflatoxin B1 co-treated with Selenium deficiency] results in increased expression of ADPGK protein (PMID 33348051)
- [Aflatoxin B1 co-treated with Selenium deficiency] results in decreased expression of ADSL protein (PMID 33348051)
- [Aflatoxin B1 co-treated with Selenium deficiency] results in increased expression of AFG3L2 protein (PMID 33348051)
- [Aflatoxin B1 co-treated with Selenium deficiency] results in decreased expression of AGL protein (PMID 33348051)
- [Aflatoxin B1 co-treated with Selenium deficiency] results in decreased expression of AGMAT protein (PMID 33348051)
- [Aflatoxin B1 co-treated with Selenium deficiency] results in increased expression of AGO3 protein (PMID 33348051)
- [Aflatoxin B1 co-treated with Selenium deficiency] results in decreased expression of AGXT2 protein (PMID 33348051)
- [Aflatoxin B1 co-treated with Selenium deficiency] results in decreased expression of AHCY protein (PMID 33348051)
- [Aflatoxin B1 co-treated with Selenium deficiency] results in increased expression of AHNAK2 protein (PMID 33348051)
- [Aflatoxin B1 co-treated with Selenium deficiency] results in increased expression of AHSA1 protein (PMID 33348051)
- [Aflatoxin B1 co-treated with Selenium deficiency] results in increased expression of AIMP1 protein (PMID 33348051)
- [Aflatoxin B1 co-treated with Selenium deficiency] results in increased expression of AKR1B10 protein (PMID 33348051)
- [Aflatoxin B1 co-treated with Selenium deficiency] results in decreased expression of AKR1D1 protein (PMID 33348051)
- 2-(4-morpholinyl)-8-phenyl-4H-1-benzopyran-4-one promotes the reaction [[bisphenol A co-treated with Selenium deficiency] results in decreased expression of AKT1 mRNA] (PMID 37012668)
- 2-(4-morpholinyl)-8-phenyl-4H-1-benzopyran-4-one promotes the reaction [[bisphenol A co-treated with Selenium deficiency] results in decreased expression of and results in decreased phosphorylation of AKT1 protein] (PMID 37012668)
- Acetylcysteine inhibits the reaction [[bisphenol A co-treated with Selenium deficiency] results in decreased expression of AKT1 mRNA] (PMID 37012668)
- Acetylcysteine inhibits the reaction [[bisphenol A co-treated with Selenium deficiency] results in decreased expression of and results in decreased phosphorylation of AKT1 protein] (PMID 37012668)
- [bisphenol A co-treated with Selenium deficiency] results in decreased expression of AKT1 mRNA (PMID 37012668)
- [bisphenol A co-treated with Selenium deficiency] results in decreased expression of and results in decreased phosphorylation of AKT1 protein (PMID 37012668)
- MIR215 affects the reaction [[bisphenol A co-treated with Selenium deficiency] results in decreased expression of AKT1 mRNA] (PMID 37012668)
- MIR215 affects the reaction [[bisphenol A co-treated with Selenium deficiency] results in decreased expression of and results in decreased phosphorylation of AKT1 protein] (PMID 37012668)
- Selenium deficiency promotes the reaction [bisphenol A results in decreased expression of AKT1 mRNA] (PMID 35616291)
- Selenium deficiency promotes the reaction [bisphenol A results in decreased phosphorylation of AKT1 protein] (PMID 35616291)
- Selenium deficiency results in decreased expression of and results in decreased phosphorylation of AKT1 protein (PMID 37012668)
- [Aflatoxin B1 co-treated with Selenium deficiency] results in increased expression of ALAS1 protein (PMID 33348051)
- [Selenium deficiency co-treated with Aflatoxin B1] results in decreased expression of ALB protein (PMID 33348051)
- [Aflatoxin B1 co-treated with Selenium deficiency] results in decreased expression of ALDH18A1 protein (PMID 33348051)
- [Aflatoxin B1 co-treated with Selenium deficiency] results in increased expression of ALDH1A1 protein (PMID 33348051)
- [Aflatoxin B1 co-treated with Selenium deficiency] results in decreased expression of ALDH6A1 protein (PMID 33348051)
- [Aflatoxin B1 co-treated with Selenium deficiency] results in decreased expression of ALDH7A1 protein (PMID 33348051)
- [Aflatoxin B1 co-treated with Selenium deficiency] results in decreased expression of ALDH8A1 protein (PMID 33348051)
- [Aflatoxin B1 co-treated with Selenium deficiency] results in decreased expression of ALDH9A1 protein (PMID 33348051)
- [Aflatoxin B1 co-treated with Selenium deficiency] results in increased expression of ALDOC protein (PMID 33348051)
- [Aflatoxin B1 co-treated with Selenium deficiency] results in decreased expression of ALG12 protein (PMID 33348051)
- [Aflatoxin B1 co-treated with Selenium deficiency] results in decreased expression of AMDHD1 protein (PMID 33348051)
- [Aflatoxin B1 co-treated with Selenium deficiency] results in increased expression of ANK3 protein (PMID 33348051)
- [Aflatoxin B1 co-treated with Selenium deficiency] results in increased expression of ANXA13 protein (PMID 33348051)
- [Aflatoxin B1 co-treated with Selenium deficiency] results in increased expression of ANXA2 protein (PMID 33348051)
- [Aflatoxin B1 co-treated with Selenium deficiency] results in increased expression of ANXA4 protein (PMID 33348051)
- [Aflatoxin B1 co-treated with Selenium deficiency] results in increased expression of ANXA5 protein (PMID 33348051)
- [Aflatoxin B1 co-treated with Selenium deficiency] results in increased expression of AP3B1 protein (PMID 33348051)
- 2-(4-morpholinyl)-8-phenyl-4H-1-benzopyran-4-one promotes the reaction [[bisphenol A co-treated with Selenium deficiency] results in increased expression of APAF1 mRNA] (PMID 37012668)
- 2-(4-morpholinyl)-8-phenyl-4H-1-benzopyran-4-one promotes the reaction [Selenium deficiency results in increased expression of APAF1 protein] (PMID 37012668)
- Acetylcysteine inhibits the reaction [[bisphenol A co-treated with Selenium deficiency] results in increased expression of APAF1 mRNA] (PMID 37012668)
- Acetylcysteine inhibits the reaction [Selenium deficiency results in increased expression of APAF1 protein] (PMID 37012668)
- [bisphenol A co-treated with Selenium deficiency] results in increased expression of APAF1 mRNA (PMID 37012668)
- [bisphenol A co-treated with Selenium deficiency] results in increased expression of APAF1 protein (PMID 37012668)
- MIR215 affects the reaction [[bisphenol A co-treated with Selenium deficiency] results in increased expression of APAF1 mRNA] (PMID 37012668)
- MIR215 protein affects the reaction [Selenium deficiency results in increased expression of APAF1 protein] (PMID 37012668)
- [Aflatoxin B1 co-treated with Selenium deficiency] results in decreased expression of APOA4 protein (PMID 33348051)
- [Aflatoxin B1 co-treated with Selenium deficiency] results in increased expression of ARPC4 protein (PMID 33348051)
- [Aflatoxin B1 co-treated with Selenium deficiency] results in decreased expression of ASCC2 protein (PMID 33348051)
- Acetylcysteine inhibits the reaction [bisphenol A promotes the reaction [Selenium deficiency results in increased expression of ASIC1 mRNA]] (PMID 39095152)
- Acetylcysteine inhibits the reaction [Selenium deficiency promotes the reaction [bisphenol A results in increased expression of ASIC1 mRNA]] (PMID 39095152)
- belnacasan inhibits the reaction [bisphenol A promotes the reaction [Selenium deficiency results in increased expression of ASIC1 mRNA]] (PMID 39095152)
- belnacasan inhibits the reaction [Selenium deficiency promotes the reaction [bisphenol A results in increased expression of ASIC1 mRNA]] (PMID 39095152)
- bisphenol A promotes the reaction [Selenium deficiency results in increased expression of ASIC1 mRNA] (PMID 39095152)
- Selenium deficiency promotes the reaction [bisphenol A results in increased expression of ASIC1 mRNA] (PMID 39095152)
- ursodoxicoltaurine inhibits the reaction [bisphenol A promotes the reaction [Selenium deficiency results in increased expression of ASIC1 mRNA]] (PMID 39095152)
- ursodoxicoltaurine inhibits the reaction [Selenium deficiency promotes the reaction [bisphenol A results in increased expression of ASIC1 mRNA]] (PMID 39095152)
- [Aflatoxin B1 co-treated with Selenium deficiency] results in increased expression of ASS1 protein (PMID 33348051)
- Acetylcysteine affects the reaction [[Selenium deficiency co-treated with bisphenol A] results in increased expression of ATF4 protein] (PMID 39095152)
- Acetylcysteine inhibits the reaction [bisphenol A promotes the reaction [Selenium deficiency results in increased expression of ATF4 mRNA]] (PMID 39095152)
- Acetylcysteine inhibits the reaction [Selenium deficiency promotes the reaction [bisphenol A results in increased expression of ATF4 mRNA]] (PMID 39095152)
- belnacasan affects the reaction [[Selenium deficiency co-treated with bisphenol A] results in increased expression of ATF4 protein] (PMID 39095152)
- bisphenol A promotes the reaction [Selenium deficiency results in increased expression of ATF4 mRNA] (PMID 39095152)
- [Selenium deficiency co-treated with bisphenol A] results in increased expression of ATF4 protein (PMID 39095152)
- Selenium deficiency promotes the reaction [bisphenol A results in increased expression of ATF4 mRNA] (PMID 39095152)
- Selenium deficiency promotes the reaction [bisphenol A results in increased expression of ATF4 protein] (PMID 39095152)
- Selenium inhibits the reaction [Cadmium results in increased expression of ATF4] (PMID 25805271)
- ursodoxicoltaurine inhibits the reaction [bisphenol A promotes the reaction [Selenium deficiency results in increased expression of ATF4 mRNA]] (PMID 39095152)
- ursodoxicoltaurine inhibits the reaction [[Selenium deficiency co-treated with bisphenol A] results in increased expression of ATF4 protein] (PMID 39095152)
- ursodoxicoltaurine inhibits the reaction [Selenium deficiency promotes the reaction [bisphenol A results in increased expression of ATF4 mRNA]] (PMID 39095152)
- bisphenol A promotes the reaction [Selenium deficiency results in increased expression of ATF6 mRNA] (PMID 35461921)
- bisphenol A promotes the reaction [Selenium deficiency results in increased expression of ATF6 protein] (PMID 35461921)
- Selenium deficiency promotes the reaction [bisphenol A results in increased expression of ATF6 mRNA] (PMID 35461921)
- Selenium deficiency promotes the reaction [bisphenol A results in increased expression of ATF6 protein] (PMID 35461921)
- Selenium inhibits the reaction [Cadmium results in increased expression of ATF6] (PMID 25805271)
- [bisphenol A co-treated with Selenium deficiency] results in increased expression of ATG5 mRNA (PMID 37683847)
- [bisphenol A co-treated with Selenium deficiency] results in increased expression of ATG5 protein (PMID 37683847)
- Selenium inhibits the reaction [Cadmium results in increased expression of ATG5 mRNA] (PMID 28994040)
- Selenium inhibits the reaction [Cadmium results in increased expression of ATG5 protein] (PMID 28994040)
- [Aflatoxin B1 co-treated with Selenium deficiency] results in increased expression of ATOX1 protein (PMID 33348051)
- [bisphenol A co-treated with Selenium deficiency] results in decreased expression of ATP5F1A protein (PMID 37683847)
- [Aflatoxin B1 co-treated with Selenium deficiency] results in decreased expression of ATP5H protein (PMID 33348051)
- [Aflatoxin B1 co-treated with Selenium deficiency] results in decreased expression of ATP5J protein (PMID 33348051)
- [Aflatoxin B1 co-treated with Selenium deficiency] results in decreased expression of ATP5O protein (PMID 33348051)
- [Aflatoxin B1 co-treated with Selenium deficiency] results in decreased expression of ATP5PB protein (PMID 33348051)
- [Aflatoxin B1 co-treated with Selenium deficiency] results in increased expression of ATP8B4 protein (PMID 33348051)
- [Aflatoxin B1 co-treated with Selenium deficiency] results in increased expression of ATXN2L protein (PMID 33348051)
- [Aflatoxin B1 co-treated with Selenium deficiency] results in decreased expression of AUH protein (PMID 33348051)
- Selenium inhibits the reaction [Cadmium Chloride results in increased expression of BAK1 mRNA] (PMID 25035189)
- [Aflatoxin B1 co-treated with Selenium deficiency] results in increased expression of BASP1 protein (PMID 33348051)
- 2-(4-morpholinyl)-8-phenyl-4H-1-benzopyran-4-one promotes the reaction [[bisphenol A co-treated with Selenium deficiency] results in increased expression of BAX mRNA] (PMID 37012668)
- 2-(4-morpholinyl)-8-phenyl-4H-1-benzopyran-4-one promotes the reaction [Selenium deficiency results in increased expression of BAX protein] (PMID 37012668)
- Acetylcysteine inhibits the reaction [[bisphenol A co-treated with Selenium deficiency] results in increased expression of BAX mRNA] (PMID 37012668)
- Acetylcysteine inhibits the reaction [Selenium deficiency results in increased expression of BAX protein] (PMID 37012668)
- [bisphenol A co-treated with Selenium deficiency] results in increased expression of BAX mRNA (PMID 37012668, 37683847)
- [bisphenol A co-treated with Selenium deficiency] results in increased expression of BAX protein (PMID 37012668, 37683847)
- MIR215 affects the reaction [[bisphenol A co-treated with Selenium deficiency] results in increased expression of BAX mRNA] (PMID 37012668)
- MIR215 protein affects the reaction [Selenium deficiency results in increased expression of BAX protein] (PMID 37012668)
- [Sodium Selenite results in increased abundance of Selenium] inhibits the reaction [[Cadmium Chloride results in increased abundance of Cadmium] which results in increased expression of BAX mRNA] (PMID 36435000)
- [Sodium Selenite results in increased abundance of Selenium] which results in decreased expression of BAX mRNA (PMID 36435000)
- 2-(4-morpholinyl)-8-phenyl-4H-1-benzopyran-4-one promotes the reaction [[bisphenol A co-treated with Selenium deficiency] results in decreased expression of BCL2 mRNA] (PMID 37012668)
- 2-(4-morpholinyl)-8-phenyl-4H-1-benzopyran-4-one promotes the reaction [[bisphenol A co-treated with Selenium deficiency] results in decreased expression of BCL2 protein] (PMID 37012668)
- Acetylcysteine inhibits the reaction [[bisphenol A co-treated with Selenium deficiency] results in decreased expression of BCL2 mRNA] (PMID 37012668)
- Acetylcysteine inhibits the reaction [[bisphenol A co-treated with Selenium deficiency] results in decreased expression of BCL2 protein] (PMID 37012668)
- [bisphenol A co-treated with Selenium deficiency] results in decreased expression of BCL2 mRNA (PMID 37012668, 37683847)
- [bisphenol A co-treated with Selenium deficiency] results in decreased expression of BCL2 protein (PMID 37012668, 37683847)
- MIR215 affects the reaction [[bisphenol A co-treated with Selenium deficiency] results in decreased expression of BCL2 mRNA] (PMID 37012668)
- MIR215 affects the reaction [[bisphenol A co-treated with Selenium deficiency] results in decreased expression of BCL2 protein] (PMID 37012668)
- Selenium deficiency promotes the reaction [bisphenol A results in decreased expression of BCL2 mRNA] (PMID 35616291)
- Selenium deficiency promotes the reaction [bisphenol A results in decreased expression of BCL2 protein] (PMID 35616291)
- Selenium inhibits the reaction [Cadmium Chloride results in decreased expression of BCL2 mRNA] (PMID 25035189)
- [Sodium Selenite results in increased abundance of Selenium] inhibits the reaction [[Cadmium Chloride results in increased abundance of Cadmium] which results in decreased expression of BCL2 mRNA] (PMID 36435000)
- [Sodium Selenite results in increased abundance of Selenium] which results in increased expression of BCL2 mRNA (PMID 36435000)
- Selenium inhibits the reaction [Cadmium Chloride results in decreased expression of BCL2L1 mRNA] (PMID 25035189)
- Selenium analog inhibits the reaction [Cadmium Chloride results in increased expression of BECN1 mRNA] (PMID 37860879)
- Selenium analog inhibits the reaction [Cadmium Chloride results in increased expression of BECN1 protein] (PMID 37860879)
- Selenium deficiency promotes the reaction [bisphenol A results in increased expression of BECN1 mRNA] (PMID 35830335)
- Selenium inhibits the reaction [Cadmium results in increased expression of BECN1 mRNA] (PMID 28994040)
- Selenium inhibits the reaction [Cadmium results in increased expression of BECN1 protein] (PMID 28994040)
- [Aflatoxin B1 co-treated with Selenium deficiency] results in decreased expression of BPHL protein (PMID 33348051)
- [Aflatoxin B1 co-treated with Selenium deficiency] results in decreased expression of BSG protein (PMID 33348051)
- [Aflatoxin B1 co-treated with Selenium deficiency] results in increased expression of C7 protein (PMID 33348051)
- Selenium inhibits the reaction [Cadmium Chloride results in decreased expression of CALM2 mRNA] (PMID 25035189)
- [Aflatoxin B1 co-treated with Selenium deficiency] results in increased expression of CAPG protein (PMID 33348051)
- [Aflatoxin B1 co-treated with Selenium deficiency] results in increased expression of CARMIL1 protein (PMID 33348051)
- Acetylcysteine inhibits the reaction [bisphenol A promotes the reaction [Selenium deficiency results in increased expression of CASP1 mRNA]] (PMID 39095152)
- Acetylcysteine inhibits the reaction [bisphenol A promotes the reaction [Selenium deficiency results in increased expression of CASP1 protein]] (PMID 39095152)
- Acetylcysteine inhibits the reaction [Selenium deficiency promotes the reaction [bisphenol A results in increased expression of CASP1 mRNA]] (PMID 39095152)
- Acetylcysteine inhibits the reaction [Selenium deficiency promotes the reaction [bisphenol A results in increased expression of CASP1 protein]] (PMID 39095152)
- belnacasan inhibits the reaction [bisphenol A promotes the reaction [Selenium deficiency results in increased expression of CASP1 mRNA]] (PMID 39095152)
- belnacasan inhibits the reaction [bisphenol A promotes the reaction [Selenium deficiency results in increased expression of CASP1 protein]] (PMID 39095152)
- belnacasan inhibits the reaction [Selenium deficiency promotes the reaction [bisphenol A results in increased expression of CASP1 mRNA]] (PMID 39095152)
- belnacasan inhibits the reaction [Selenium deficiency promotes the reaction [bisphenol A results in increased expression of CASP1 protein]] (PMID 39095152)
- bisphenol A promotes the reaction [Selenium deficiency results in increased expression of CASP1 mRNA] (PMID 39095152)
- bisphenol A promotes the reaction [Selenium deficiency results in increased expression of CASP1 protein] (PMID 39095152)
- Selenium deficiency promotes the reaction [bisphenol A results in increased expression of CASP1 mRNA] (PMID 39095152)
- Selenium deficiency promotes the reaction [bisphenol A results in increased expression of CASP1 protein] (PMID 39095152)
- ursodoxicoltaurine inhibits the reaction [bisphenol A promotes the reaction [Selenium deficiency results in increased expression of CASP1 mRNA]] (PMID 39095152)
- ursodoxicoltaurine inhibits the reaction [bisphenol A promotes the reaction [Selenium deficiency results in increased expression of CASP1 protein]] (PMID 39095152)
- ursodoxicoltaurine inhibits the reaction [Selenium deficiency promotes the reaction [bisphenol A results in increased expression of CASP1 mRNA]] (PMID 39095152)
- ursodoxicoltaurine inhibits the reaction [Selenium deficiency promotes the reaction [bisphenol A results in increased expression of CASP1 protein]] (PMID 39095152)
- 2-(4-morpholinyl)-8-phenyl-4H-1-benzopyran-4-one promotes the reaction [[bisphenol A co-treated with Selenium deficiency] results in increased expression of CASP3 mRNA] (PMID 37012668)
- 2-(4-morpholinyl)-8-phenyl-4H-1-benzopyran-4-one promotes the reaction [Selenium deficiency results in increased expression of CASP3 protein] (PMID 37012668)
- Acetylcysteine inhibits the reaction [[bisphenol A co-treated with Selenium deficiency] results in increased expression of CASP3 mRNA] (PMID 37012668)
- Acetylcysteine inhibits the reaction [Selenium deficiency results in increased expression of CASP3 protein] (PMID 37012668)
- [bisphenol A co-treated with Selenium deficiency] results in decreased expression of CASP3 mRNA (PMID 37683847)
- [bisphenol A co-treated with Selenium deficiency] results in increased expression of CASP3 mRNA (PMID 37012668)
- [bisphenol A co-treated with Selenium deficiency] results in increased expression of CASP3 protein (PMID 37012668, 37683847)
- MIR215 affects the reaction [[bisphenol A co-treated with Selenium deficiency] results in increased expression of CASP3 mRNA] (PMID 37012668)
- MIR215 protein affects the reaction [Selenium deficiency results in increased expression of CASP3 protein] (PMID 37012668)
- Selenium deficiency promotes the reaction [bisphenol A results in increased expression of CASP3 mRNA] (PMID 35616291)
- Selenium deficiency promotes the reaction [bisphenol A results in increased expression of CASP3 protein] (PMID 35616291)
- Selenium inhibits the reaction [Cadmium Chloride results in increased expression of CASP3 mRNA] (PMID 25035189)
- Selenium inhibits the reaction [Cadmium results in increased expression of CASP3] (PMID 25805271)
- bisphenol A promotes the reaction [Selenium deficiency results in decreased expression of CASP8 mRNA] (PMID 37422542)
- bisphenol A promotes the reaction [Selenium deficiency results in decreased expression of CASP8 protein] (PMID 37422542)
- 2-(4-morpholinyl)-8-phenyl-4H-1-benzopyran-4-one promotes the reaction [[bisphenol A co-treated with Selenium deficiency] results in increased expression of CASP9 mRNA] (PMID 37012668)
- 2-(4-morpholinyl)-8-phenyl-4H-1-benzopyran-4-one promotes the reaction [Selenium deficiency results in increased expression of CASP9 protein] (PMID 37012668)
- Acetylcysteine inhibits the reaction [[bisphenol A co-treated with Selenium deficiency] results in increased expression of CASP9 mRNA] (PMID 37012668)
- Acetylcysteine inhibits the reaction [Selenium deficiency results in increased expression of CASP9 protein] (PMID 37012668)
- [bisphenol A co-treated with Selenium deficiency] results in decreased expression of CASP9 mRNA (PMID 37683847)
- [bisphenol A co-treated with Selenium deficiency] results in increased expression of CASP9 mRNA (PMID 37012668)
- [bisphenol A co-treated with Selenium deficiency] results in increased expression of CASP9 protein (PMID 37012668, 37683847)
- MIR215 affects the reaction [[bisphenol A co-treated with Selenium deficiency] results in increased expression of CASP9 mRNA] (PMID 37012668)
- MIR215 protein affects the reaction [Selenium deficiency results in increased expression of CASP9 protein] (PMID 37012668)
- Selenium deficiency promotes the reaction [bisphenol A results in increased expression of CASP9 mRNA] (PMID 35616291)
- Selenium deficiency promotes the reaction [bisphenol A results in increased expression of CASP9 protein] (PMID 35616291)
- Selenium inhibits the reaction [Cadmium Chloride results in increased expression of CASP9 mRNA] (PMID 25035189)
- [Sodium Selenite results in increased abundance of Selenium] inhibits the reaction [[Cadmium Chloride results in increased abundance of Cadmium] which results in increased expression of CASP9 mRNA] (PMID 36435000)
- [bisphenol A co-treated with Selenium deficiency] results in decreased activity of CAT protein (PMID 37012668)
- bisphenol A promotes the reaction [Selenium deficiency results in decreased activity of CAT protein] (PMID 39095152)
- Selenium deficiency promotes the reaction [bisphenol A results in decreased activity of CAT protein] (PMID 35616291, 39095152)
- Selenium inhibits the reaction [Cadmium Chloride results in decreased activity of CAT protein] (PMID 25035189)
- Selenium inhibits the reaction [Cadmium results in decreased activity of CAT protein] (PMID 28994040)
- [Aflatoxin B1 co-treated with Selenium deficiency] results in decreased expression of CBR3 protein (PMID 33348051)
